SNRPD3: innate immunity interactions
Curated in InnateDB. Organism: Homo sapiens.

- EED interacts with SNRPD3 (physical association). anti bait coimmunoprecipitation, epithelial cell, prostate gland, PMID 24457600; affinity chromatography technology, PMID 24457600
- EZH2 interacts with SNRPD3 (physical association). anti bait coimmunoprecipitation, epithelial cell, prostate gland, PMID 24457600; affinity chromatography technology, PMID 24457600
- RNF2 interacts with SNRPD3 (physical association). coimmunoprecipitation, epithelial cell, prostate gland, PMID 24457600; affinity chromatography technology, PMID 24457600
- SUZ12 interacts with SNRPD3 (physical association). anti bait coimmunoprecipitation, epithelial cell, prostate gland, PMID 24457600; affinity chromatography technology, PMID 24457600